pla1a, phospholipase A1 member A (Danio rerio)

Lipid-related gene in the LIPID MAPS Proteome Database (LMP011580). Gene ID 334017. UniProt Q6NYZ4.

Synonyms: zgc:77160; wu:fi26h09
Alternate names: phospholipase A1 member A
EC Number: 3.1.1.-
Function: Hydrolyzes the ester bond at the sn-1 position of glycerophospholipids and produces 2-acyl lysophospholipids. {ECO:0000250}.
Similarity: Belongs to the AB hydrolase superfamily. Lipase family. {ECO:0000305}.
Subcellular Location: Secreted {ECO:0000305}.
GO function: hydrolase activity (IEA)
GO process: lipid catabolic process (IEA)
GO component: extracellular region (IEA)
Domains: Alpha/Beta hydrolase fold; Lipase, N-terminal; Lipoprotein_lipase_LIPH; Triacylglycerol lipase family